Pathway: GMP biosynthesis via salvage pathway
Organism: Staphylococcus aureus (strain Mu50 / ATCC 700699)

Class: Purine metabolism

Sub-pathway: GMP from guanine
Step 1 of 1: Hypoxanthine-guanine phosphoribosyltransferase, gene hpt (SAV0510), UniProt P65827, EC 2.4.2.8
  hypoxanthine + 5-phospho-alpha-D-ribose 1-diphosphate => IMP + diphosphate [RHEA:17973]
  guanine + 5-phospho-alpha-D-ribose 1-diphosphate => GMP + diphosphate [RHEA:25424]
  Cofactors: Mg(2+)
  Location: Cytoplasm
  Function: Purine salvage pathway enzyme that catalyzes the transfer of the ribosyl-5-phosphate group from 5-phospho-alpha-D-ribose 1-diphosphate (PRPP) to the N9 position of the 6-oxopurines hypoxanthine and guanine to form the corresponding ribonucleotides IMP (inosine 5'-monophosphate) and GMP (guanosine 5'-monophosphate), with the release of PPi.
  Evidence for the pathway: by similarity
